# Proton-coupled amino acid transporter 1 (gene SLC36A1, UniProt Q7Z2H8, HMDBP03592, locus 5q33.1); also called Proton/amino acid transporter 1, Solute carrier family 36 member 1, hPAT1

Organism: Homo sapiens
Type: transporter
Location: Cell membrane; Lysosome membrane; Multi-pass membrane protein; Multi-pass membrane protein
General function: Amino acid transport and metabolism
Specific function: Neutral amino acid/proton symporter. Has a pH-dependent electrogenic transport activity for small amino acids such as glycine, alanine and proline. Besides small apolar L-amino acids, it also recognize their D-enantiomers and selected amino acid derivatives such as gamma-aminobutyric acid
Domains: Aa_trans (PF01490)

## Associated metabolites
Glycine (PMID 17139284, 17016423, 15058382, 16052352, 14718599); L-Alanine (PMID 17139284, 17016423, 16373326)

## References
PMID 14702039, PMID 17974005, PMID 17897319, PMID 15372022, PMID 12809675, PMID 19549785